Caption: Nuclear factor kappaB regulation, NF-κB dimers are held in the inactive state by a family of inhibitors called I-κB. Diverse signaling mechanisms, such as inhibition of PHD activity by hypoxia or DMOG, leads to activation of a multisubunit kinase IKK complex which phosphorylates I-κB on two key serines. Phosphorylation of I-κB marks it for degradation by the ubiquitin pathway, NF-κB dimer is thus liberated to translocate to the nucleus, bind DNA and activate transcription. Under normoxia, a hydroxylation reaction, catalyzed by PHDs hydroxylates the proline on the IKK□ subunit, inhibits the downstream phosphorylation events thus inhibiting NF-κB activation.
Paper: Prolyl 4-hydroxylase activity-responsive transcription factors: From hydroxylation to gene expression and neuroprotection. Ambreena Siddiq, et al. Front Biosci. ;13:2875-2887. PMC2570096, Figure 3
Pathway figure: Nuclear factor kappaB regulation, NFKB dimers are held in the inactive state by a family of inhibitors called IKB
